Reaction: H(+) + 2-Hydroxy-6-oxo-nona-2,4-dienoate = 3-propylcatechol + O2
Mass and charge balanced.

The same reaction in each source database:
- SABIO-RK: O2 + 3-Propylcatechol = 2-Hydroxy-6-oxo-nona-2,4-dienoate

Names: 3-carboxyethylcatechol 2,3-dioxygenase
EC numbers: 1.13.11.16 (3-carboxyethylcatechol 2,3-dioxygenase)
Source identifiers: SABIO-RK 15166
MetaNetX MNXR172937
